Curated chemical-gene interactions, Comparative Toxicogenomics Database
Organism: Rattus norvegicus

Interactions in context:
- the compound promotes the reaction [alpha-Tocopherol inhibits the reaction [beryllium nitrate results in decreased expression of ALB protein]] (PMID 17429802)
- the compound promotes the reaction [piperine inhibits the reaction [beryllium nitrate results in decreased expression of ALB protein]] (PMID 17429802)
- the compound promotes the reaction [Propolis inhibits the reaction [beryllium nitrate results in decreased expression of ALB protein]] (PMID 17429802)
- the compound inhibits the reaction [beryllium nitrate results in increased activity of GPT protein] (PMID 17429802)
- the compound promotes the reaction [piperine inhibits the reaction [beryllium nitrate results in increased activity of GPT protein]] (PMID 17429802)
- the compound promotes the reaction [Propolis inhibits the reaction [beryllium nitrate results in increased activity of GPT protein]] (PMID 17429802)

Effects on cell and tissue processes:
- [the compound co-treated with alpha-Tocopherol] inhibits the reaction [beryllium nitrate results in increased cholesterol biosynthetic process], in Liver (PMID 17429802)
- [the compound co-treated with alpha-Tocopherol] inhibits the reaction [beryllium nitrate results in increased cholesterol biosynthetic process], in Kidney (PMID 17429802)
- [the compound co-treated with piperine] inhibits the reaction [beryllium nitrate results in increased cholesterol biosynthetic process], in Liver (PMID 17429802)
- [the compound co-treated with piperine] inhibits the reaction [beryllium nitrate results in increased cholesterol biosynthetic process], in Kidney (PMID 17429802)
- the compound inhibits the reaction [beryllium nitrate results in increased cholesterol biosynthetic process], in Liver (PMID 17429802)
- the compound inhibits the reaction [beryllium nitrate results in increased cholesterol biosynthetic process], in Kidney (PMID 17429802)
- the compound promotes the reaction [Propolis inhibits the reaction [beryllium nitrate results in increased cholesterol biosynthetic process]], in Liver (PMID 17429802)
- the compound promotes the reaction [Propolis inhibits the reaction [beryllium nitrate results in increased cholesterol biosynthetic process]], in Kidney (PMID 17429802)
- [the compound co-treated with piperine] inhibits the reaction [beryllium nitrate results in decreased glutathione biosynthetic process], in Liver (PMID 17429802)
- [the compound co-treated with Propolis] inhibits the reaction [beryllium nitrate results in decreased glutathione biosynthetic process], in Liver (PMID 17429802)
- [the compound co-treated with Propolis] inhibits the reaction [beryllium nitrate results in decreased glutathione biosynthetic process], in Kidney (PMID 17429802)
- [the compound co-treated with alpha-Tocopherol] inhibits the reaction [beryllium nitrate results in decreased glycogen biosynthetic process], in Kidney (PMID 17429802)
- [the compound co-treated with alpha-Tocopherol] inhibits the reaction [beryllium nitrate results in decreased glycogen biosynthetic process], in Liver (PMID 17429802)
- [the compound co-treated with piperine] inhibits the reaction [beryllium nitrate results in decreased glycogen biosynthetic process], in Kidney (PMID 17429802)
- [the compound co-treated with piperine] inhibits the reaction [beryllium nitrate results in decreased glycogen biosynthetic process], in Liver (PMID 17429802)
- [the compound co-treated with Propolis] inhibits the reaction [beryllium nitrate results in decreased glycogen biosynthetic process], in Kidney (PMID 17429802)
- [the compound co-treated with Propolis] inhibits the reaction [beryllium nitrate results in decreased glycogen biosynthetic process], in Liver (PMID 17429802)
- the compound inhibits the reaction [beryllium nitrate results in decreased glycogen biosynthetic process], in Kidney (PMID 17429802)
- the compound inhibits the reaction [beryllium nitrate results in increased L-aspartate:2-oxoglutarate aminotransferase activity], in Blood (PMID 17429802)
- the compound promotes the reaction [alpha-Tocopherol inhibits the reaction [beryllium nitrate results in increased L-aspartate:2-oxoglutarate aminotransferase activity]], in Blood (PMID 17429802)
- the compound promotes the reaction [piperine inhibits the reaction [beryllium nitrate results in increased L-aspartate:2-oxoglutarate aminotransferase activity]], in Blood (PMID 17429802)
- the compound promotes the reaction [Propolis inhibits the reaction [beryllium nitrate results in increased L-aspartate:2-oxoglutarate aminotransferase activity]], in Blood (PMID 17429802)
- the compound inhibits the reaction [beryllium nitrate results in increased lipid catabolic process], in Liver (PMID 17429802)
- the compound inhibits the reaction [beryllium nitrate results in increased lipid catabolic process], in Kidney (PMID 17429802)
- the compound promotes the reaction [alpha-Tocopherol inhibits the reaction [beryllium nitrate results in increased lipid catabolic process]], in Liver (PMID 17429802)
- the compound promotes the reaction [alpha-Tocopherol inhibits the reaction [beryllium nitrate results in increased lipid catabolic process]], in Kidney (PMID 17429802)
- the compound promotes the reaction [piperine inhibits the reaction [beryllium nitrate results in increased lipid catabolic process]], in Liver (PMID 17429802)
- the compound promotes the reaction [piperine inhibits the reaction [beryllium nitrate results in increased lipid catabolic process]], in Kidney (PMID 17429802)
- the compound promotes the reaction [Propolis inhibits the reaction [beryllium nitrate results in increased lipid catabolic process]], in Liver (PMID 17429802)
- the compound promotes the reaction [Propolis inhibits the reaction [beryllium nitrate results in increased lipid catabolic process]], in Kidney (PMID 17429802)
- [the compound co-treated with alpha-Tocopherol] inhibits the reaction [beryllium nitrate results in increased triglyceride biosynthetic process], in Liver (PMID 17429802)
- the compound inhibits the reaction [beryllium nitrate results in increased triglyceride biosynthetic process], in Liver (PMID 17429802)
- the compound promotes the reaction [alpha-Tocopherol inhibits the reaction [beryllium nitrate results in increased triglyceride biosynthetic process]], in Kidney (PMID 17429802)
- the compound promotes the reaction [piperine inhibits the reaction [beryllium nitrate results in increased triglyceride biosynthetic process]], in Liver (PMID 17429802)
- the compound promotes the reaction [piperine inhibits the reaction [beryllium nitrate results in increased triglyceride biosynthetic process]], in Kidney (PMID 17429802)
- the compound promotes the reaction [Propolis inhibits the reaction [beryllium nitrate results in increased triglyceride biosynthetic process]], in Liver (PMID 17429802)
- the compound promotes the reaction [Propolis inhibits the reaction [beryllium nitrate results in increased triglyceride biosynthetic process]], in Kidney (PMID 17429802)

Compound: sodium-4,5-dihydroxy-1,3-benzene disulfonate (MeSH C532601)
